Organism: Homo sapiens

Steps (the source gives no order; links and order are inferred where one step's product is used by another):

(1)
BoNT A precursor => BoNT A (Light/Heavy) [extracellular region]
Catalyst: Digestive enzymes [endosome]
Next: step 2

(2)
BoNT A (Light/Heavy) [extracellular region] => BoNT A Light Chain [endosome] + BoNT A Heavy Chain [endosome]
Catalyst: Gangliosides and protein receptor (synaptotagmin I) (SYT1) [extracellular region]
Positive regulators: the process acidic pH
References, PMID: 12089155, 9783260
Next: step 3, degradation

(3) Transport with reaction
BoNT A Light Chain [endosome] => BoNT A Light Chain {active} [cytoplasm]
Next: step 4

(4)
SNAP25 {active} [plasma membrane] => SNAP25 fragment 1 {active} + SNAP25 fragment 3 {inactive}
Catalyst: BoNT A Light Chain {active} [cytoplasm]
References, PMID: 8103915, 9886085
Next: step 15

(5)
BoNT C1 (Light /Heavy) [extracellular region] => BoNT C1 Heavy Chain [endosome] + BoNT C1 Light Chain [endosome]
Catalyst: Gangliosides and protein receptor (synaptotagmin I and II) (SYT1) [extracellular region]
Positive regulators: the process acidic pH
Next: step 6, degradation

(6) Transport with reaction
BoNT C1 Light Chain [endosome] => BoNT C1 Light Chain {active} [cytoplasm]
Next: step 8, step 7

(7)
SNAP25 {active} [plasma membrane] => SNAP25 fragment 1 {active} + SNAP25 fragment 3 {inactive}
Catalyst: BoNT C1 Light Chain {active} [cytoplasm]
Next: step 15

(8)
STX1A {active} => STX1A {inactive}
Catalyst: BoNT C1 Light Chain {active} [cytoplasm]
References, PMID: 7737992
Next: step 17

(9)
BoNT E precursor (botE) => BoNT E (Light/Heavy) (botE) [extracellular region]
Catalyst: Digestive enzymes [endosome]
Next: step 10

(10)
BoNT E (Light/Heavy) (botE) [extracellular region] => BoNT E Light Chain (botE) [endosome] + BoNT E Heavy Chain (botE) [endosome]
Catalyst: Gangliosides and protein receptor (synaptotagmin I and II) (SYT1) [extracellular region]
Positive regulators: the process acidic pH
References, PMID: 9783260
Next: step 11, degradation

(11) Transport with reaction
BoNT E Light Chain (botE) [endosome] => BoNT E Light Chain (botE) {active} [cytoplasm]
Next: step 12

(12)
SNAP25 {active} [plasma membrane] => SNAP25 fragment 2 {inactive} + SNAP25 fragment 4 {inactive}
Catalyst: BoNT E Light Chain (botE) {active} [cytoplasm]
References, PMID: 10582602
Next: step 17

(13) Complex assembly
RIMS1/UNC13B + RAB3GAP2 => RAB3GAP2/RIMS1/UNC13B
Where:
  RIMS1/UNC13B = complex of RIMS1, UNC13B
  RAB3GAP2/RIMS1/UNC13B = complex of RIMS1, UNC13B, RAB3GAP2
References, PMID: 9252191, 16052212
Next: step 15

(14) Complex assembly
STX1A {active} + STXBP1 => STXIA/STXBP1
Where:
  STXIA/STXBP1 = complex of STX1A {active}, STXBP1
Next: step 15

(15) Complex assembly
VAMP2 {active} + STX1A {active} + SNAP25 fragment 1 {active} + SNAP25 {active} => STX1A/SNAP25 fragment 1/VAMP2 {active} + STX1A/SNAP25/VAMP2 {active}
Catalyst: RAB3GAP2/RIMS1/UNC13B
Inhibitors (-): VAMP2 and STX1A fragments | STXIA/STXBP1
Where:
  STX1A/SNAP25 fragment 1/VAMP2 {active} = complex of STX1A {active}, SNAP25 fragment 1 {active}, VAMP2 {active}
  STX1A/SNAP25/VAMP2 {active} = complex of STX1A {active}, SNAP25 {active}, VAMP2 {active}
References, PMID: 15218059, 15489225, 15935055
Next: step 17

(16) Complex assembly
ACh [synaptic vesicle] + Synaptotagmin 1 (SYT1) => ACh/Synaptotagmin 1 [synaptic vesicle]
Where:
  ACh/Synaptotagmin 1 = complex of ACh, Synaptotagmin 1 (SYT1)
Next: step 17

(17) Complex assembly
ACh/Synaptotagmin 1 [synaptic vesicle] => ACh [extracellular region]
Catalyst: STX1A/SNAP25/VAMP2 {active} | Ca2+ [cytoplasm] | STX1A/SNAP25 fragment 1/VAMP2 {active}
Inhibitors (-): VAMP2 fragments | STX1A {inactive} | SNAP25 fragment 2 {inactive}
Where:
  VAMP2 fragments = any of VAMP2 fragment 6, VAMP2 fragment 3, VAMP2 fragment 4, VAMP2 fragment 5, VAMP2 fragment 2, VAMP2 fragment 1
Next: step 18

(18) Complex assembly
ACh [extracellular region] + CHRNA1 [integral to membrane] => ACh/CHRNA1
Where:
  ACh/CHRNA1 = complex of CHRNA1, ACh
Next: muscle contraction

(19)
BoNT F precursor (botF) => BoNT F (Light/Heavy) (botF) [extracellular region]
Catalyst: Digestive enzymes [endosome]
Next: step 20

(20)
BoNT F (Light/Heavy) (botF) [extracellular region] => BoNT F Heavy Chain (botF) [endosome] + BoNT F Light Chain (botF) [endosome]
Catalyst: Gangliosides and protein receptor (synaptotagmin I and II) (SYT1) [extracellular region]
Positive regulators: the process acidic pH
Next: step 21, degradation

(21) Transport with reaction
BoNT F Light Chain (botF) [endosome] => BoNT F Light Chain (botF) {active} [cytoplasm]
Next: step 22

(22)
VAMP2 {active} => VAMP2 fragment 2 {inactive} + VAMP2 fragment 1 {inactive}
Catalyst: BoNT F Light Chain (botF) {active} [cytoplasm]
References, PMID: 8505288

(23)
BoNT B precursor (botB) => BoNT B (Light/Heavy) (botB) [extracellular region]
Catalyst: Digestive enzymes [endosome]
Next: step 24

(24)
BoNT B (Light/Heavy) (botB) [extracellular region] => BoNT B Light Chain (botB) [endosome] + BoNT B Heavy Chain (botB) [endosome]
Catalyst: Gangliosides (gt1B) and protein receptor (synaptotagmin I and II) (SYT1) [extracellular region]
Positive regulators: the process acidic pH
References, PMID: 14504267, 9712688
Next: step 25, degradation

(25) Transport with reaction
BoNT B Light Chain (botB) [endosome] => BoNT B Light Chain (botB) {active} [cytoplasm]
Next: step 26

(26)
VAMP2 {active} => VAMP2 fragment 6 {inactive} + VAMP2 fragment 5 {inactive}
Catalyst: BoNT B Light Chain (botB) {active} [cytoplasm]
References, PMID: 8223654

(27)
BoNT D precursor (botD) => BoNT D (Light/Heavy) (botD) [extracellular region]
Catalyst: Digestive enzymes [endosome]
Next: step 28

(28)
BoNT D (Light/Heavy) (botD) [extracellular region] => BoNT D Light Chain (botD) [endosome] + BoNT D Heavy Chain (botD) [endosome]
Catalyst: Gangliosides and protein receptor (synaptotagmin I and II) (SYT1) [extracellular region]
Positive regulators: the process acidic pH
Next: step 29, degradation

(29) Transport with reaction
BoNT D Light Chain (botD) [endosome] => BoNT D Light Chain (botD) {active} [cytoplasm]
Next: step 30

(30)
VAMP2 {active} => VAMP2 fragment 2 {inactive} + VAMP2 fragment 1 {inactive}
Catalyst: BoNT D Light Chain (botD) {active} [cytoplasm]
References, PMID: 8175689, 7527117

(31)
BoNT G precursor (botG) => BoNT G (Light/Heavy) (botG) [extracellular region]
Catalyst: Digestive enzymes [endosome]
Next: step 32

(32)
BoNT G (Light/Heavy) (botG) [extracellular region] => BoNT G Heavy Chain (botG) [endosome] + BoNT G Light Chain (botG) [endosome]
Catalyst: Gangliosides and protein receptor (synaptotagmin I and II) (SYT1) [extracellular region]
Positive regulators: the process acidic pH
References, PMID: 15123599
Next: step 33, degradation

(33) Transport with reaction
BoNT G Light Chain (botG) [endosome] => BoNT G Light Chain (botG) {active} [cytoplasm]
Next: step 34

(34)
VAMP2 {active} => VAMP2 fragment 3 {inactive} + VAMP2 fragment 4 {inactive}
Catalyst: BoNT G Light Chain (botG) {active} [cytoplasm]
References, PMID: 8051110

(35)
voltage-gated calcium channel complex => voltage-gated calcium channel complex {active}
Positive regulators: the process regulation of action potential
Inhibitors (-): STX1A {active}
Next: step 36

(36) Transport
Ca2+ => Ca2+ [cytoplasm]
Catalyst: voltage-gated calcium channel complex {active}

(37)
BoNT C1 precursor => BoNT C1 (Light/Heavy) [extracellular region]
Catalyst: Digestive enzymes [endosome]

Members (10): CHRNA1, P10845, RAB3GAP2, RIMS1, SNAP25, STX1A, STXBP1, SYT1, UNC13B, VAMP2
Clostridium phage c-st genes: P18640
Clostridium botulinum genes: botB, botE, botF, botG
Clostridium botulinum D phage genes: botD

These steps make up the pathway: Effects of Botulinum toxin
NCI-Nature Pathway Interaction Database botulinumtoxinpathway

Outcomes:
- muscle contraction: positive regulators: ACh/CHRNA1
- negative regulation of muscle contraction: positive regulators: 3-4 diaminopyridine
- degradation: positive regulators: BoNT D Heavy Chain (botD)
- degradation: positive regulators: BoNT A Heavy Chain
- degradation: positive regulators: BoNT B Heavy Chain (botB)
- degradation: positive regulators: BoNT F Heavy Chain (botF)
- degradation: positive regulators: BoNT G Heavy Chain (botG)
- degradation: positive regulators: BoNT E Heavy Chain (botE)
- degradation: positive regulators: BoNT C1 Heavy Chain